Regulon: ZCF15 regulon
Organism: Candida albicans SC5314
Source: YEASTRACT+ (part 2 of 2)
Targets: 3060 genes: 3 with DNA binding evidence, 3057 with expression evidence, 0 with both
Sign: positive means that the factor raises the gene's expression
Systematic name: C4_02490W_A
Product: Zcf15p

C6_00920W_A, C6_00930C_A, C6_01360W_A, C6_01620W_A, C6_02110W_A, C6_03040C_A, C6_03050C_A, C6_03780C_A, C6_04470C_A, C7_01040C_A, MSC3, C7_02280W_A, C7_03350C_A, C7_03850W_A, C7_03970C_A, C7_04210C_A, C7_04280C_A, CAR1, CAT1, CDC39, CDR1, CDR2, CDS1, CHK1, CHT3,
CIP1, CIS2, CIT1, CPY1, CR_01090W_A, CR_01170W_A, CR_01280C_A, GPI15, CR_02430C_A, CR_04160C_A, CR_04240C_A, CR_04390C_A, CR_04500C_A, CR_04820W_A, CR_05450C_A, CR_06070W_A, CR_06090W_A, CR_06230W_A, CR_06500C_A, CR_06510W_A, CR_06530W_A, YBH3, CR_07220C_A, CR_07740W_A, CR_07910C_A,
CR_08200C_A, CR_08310C_A, CR_08470W_A, CR_08830W_A, CR_08920W_A, SLP3, CR_09100C_A, CR_09140C_A, CR_09580C_A, CR_09610C_A, CR_09750C_A, GNP2, CR_09990W_A, CR_10230W_A, CR_10800C_A, CSH1, CSH3, CSR1, CTA26, CTA3, CTN1, CYM1, CYS3, DAL4, DDR48,
DIP5, DJP1, DLD1, DOA1, DRS1, EBP7, ECM1, ECM17, ECM29, ENA21, ENP2, FUM12, GAD1, GAL4, GCN5, GDH2, GLR1, GLX3, GRE2, GST1, GST3, GTT11, GYP2, HAM1, HAP2,
HAP3, HAP41, HBR3, HGT10, HGT14, HGT19, HSE1, HSM3, HSP104, HSP12, HSP21, HSP78, HYU1, ICL1, IDH2, IFF6, IHD2, IST1, ISU1, ITR1, KGD1, KGD2, LAP3, LDG3, MAK21,
MAK5, MCR1, MDH1-1, MDR1, MET1, MET10, MET14, MET15, MET16, MET3, MET4, MIS12, MLS1, MRR1, MSH2, MUB1, MXR1, NMD3, NOP13, NOP4, NOT4, NSA2, OPY2, ORM1, OYE2,
OYE22, OYE32, PDC2, PDI1, PIM1, PKH3, PLC2, PPR1, PRE10, PRE5, PRN1, PRN4, PRP13, PSF3, PST1, PST2, PST3, PUP1, PUT1, PYC2, RAD3, RAD6, RAD7, RBT5, RCT1,
RGA2, RIA1, RLM1, RME1, ROD1, RPA135, RPN1, RPN10, RPN6, RPN7, RPT1, RPT6, RRN3, RTA3, SAC6, SAM35, SCH9, SDA1, SEO1, SET3, SHE9, SHY1, KER1, SNQ2, SOD3,
SOU1, SRP40, SRR1, SSU1, STE23, SUL2, SYS1, TAC1, TAL1, THG1, TKL1, TLO7, UBA1, UBC15, UBP6, UGT51C1, UTP20, UTP4, VID27, VPS27, VPS4, WH11, YCP4, ZCF2, ZCF29,
ZNC1, ZRT2

RNA-seq analysis - WT vs TF Deletion (indirect evidence; PMID 27932543). Strain SN250. Condition: Overnight cultures were resuspended to OD600 = 0.1 in YPD, and allowed to grow for 4–6 hr to reach midexponential phase (OD600 = 0.6–0.8). Cells were cold methanol quenched right before the addition of 5 mM H2O2. The expression of the diferent strains were profiled upon exposure to 5 mM H2O2. Transcription factor gene deletion. Genes negatively regulated (245):
AGT1, ALS2, ALS4, ALS6, AMN1, AMO1, AQY1, ASR1, ASR2, BAS1, BFR1, BIO2, BMT7, BUD23, C1_00310W_A, C1_01160C_A, HOT1, C1_01860W_A, C1_02450C_A, PMP5, C1_03150C_A, C1_03460C_A, C1_04710C_A, C1_06250W_A, C1_06760C_A,
C1_06820W_A, C1_07790C_A, C1_07950C_A, C1_08840W_A, C1_09430W_A, C1_09710C_A, C1_10080W_A, C1_10970W_A, C1_11000C_A, C1_11200W_A, C1_11280W_A, C1_11370C_A, C1_11410C_A, C1_12440W_A, C1_12750C_A, C1_14160W_A, C2_00410C_A, C2_00860C_A, C2_01420C_A, C2_02150C_A, C2_02170W_A, ZRT3, C2_02410W_A, C2_04080W_A, C2_04120C_A,
C2_04570W_A, C2_04700C_A, C2_05330C_A, C2_05750W_A, C2_05830C_A, C2_05910W_A, C2_06090W_A, C2_06800C_A, C2_06850W_A, C2_06890C_A, C2_07630C_A, PPR7, C2_10650W_A, C3_01310W_A, C3_01430W_A, C3_02390W_A, C3_02670W_A, C3_04510W_A, C3_04840C_A, C3_05380W_A, C3_06240C_A, C3_06370C_A, C3_06390W_A, RAD4, C3_07820W_A,
C4_00190W_A, C4_01280C_A, C4_01500W_A, C4_02260C_A, C4_02340W_A, C4_02510W_A, C4_03530W_A, C4_03990C_A, C4_04230W_A, C4_04860W_A, C4_05160C_A, C4_05650W_A, C4_07080C_A, C4_07150W_A, C5_00790C_A, C5_01710C_A, C5_02110W_A, C5_04030W_A, C5_04910W_A, C6_00940C_A, C6_01890C_A, C6_02350C_A, C6_02760W_A, C6_04140C_A, C6_04190C_A,
C7_00330C_A, C7_00430W_A, C7_00780W_A, C7_02610C_A, C7_03850W_A, C7_04060W_A, CCN1, CDC19, CDC6, CGT1, CHT3, CR_00460C_A, PRP40, GPI15, CR_01560W_A, CR_01600C_A, BIO4, CR_03360W_A, CR_03840C_A, CR_03940W_A, CR_04110W_A, CR_06140W_A, CR_06230W_A, CR_06500C_A, CR_07110C_A,
FUN30, CR_08080W_A, CR_08470W_A, CR_08580C_A, CR_09140C_A, CR_09800C_A, CR_10120C_A, CR_10390W_A, CR_10440W_A, CR_10470C_A, CSI2, CSP37, CSR1, CTA8, DAD4, DDR48, DOT6, DRS1, ECM331, ECM4, ENP2, ERG5, ESC4, EXO1, FAL1,
FRP1, FYV5, GAD1, GCY1, GDS1, GIN1, GLX3, GNP3, GPM1, HAP3, HAP43, HBR3, HCA4, HCM1, HFL2, HGT1, HMX1, BIO5, HNT1, HSP12, IFD6, IHD2, IMP4, IRS4, KRR1,
KTI11, LIP9, MAC1, MAK16, MCD1, MET15, MNR2, NAB3, NCE103, NIP7, NOC4, NOP14, NOP4, NOP6, NOP8, NSA2, OPT7, PCL1, PCL2, PEL1, PGA7, PLB1, PNG2, PRI2, PRP3,
PRP45, PRP5, PZF1, RAD32, RAS1, RBT5, REI1, REX3, RPA12, RPC53, RPF1, RRP15, RRP8, RRP9, SAP10, SAS10, SEN2, SGE1, SIT1, SMI1B, SMM1, SMT3, SOU1, SPB1, SPO7,
SSF1, STE23, STE3, TDH3, TOP1, TRP99, UTP13, UTP18, UTP21, UTP4, UTP5, UTP9, WH11, XOG1, XUT1, YOX1, ZCF3, ZRT2, tE(UUC)1, tR(UCU)4

RNA-seq analysis - TF Over-expression vs WT (indirect evidence; PMID 38905306). Strain CEC4665. Condition: Grown in Spider medium (1% peptone, 1% yeast extract, 1% mannitol, 0.5% NaCl, and 0.2% K2HPO4) in 12-well polystyrene plates at 37°C for 18 h with shaking at 110 rpm, under biofilm formation conditions. Transcription factor overexpression under 25 μg/ml doxycycline. Genes positively regulated (812):
AAF1, AAP1, ABC1, ACC1, ACE2, ADAEC, ADE12, AGP2, AGP3, AIP2, ALG1, ALK2, ALS1, ALS3, ALS5, ANT1, APN1, APR1, AQY1, ARE2, ARG5,6, ARP2, ASH1, ASR1, ASR2,
ATC1, ATX1, AYR1, BAS1, BCK1, BCR1, BGL2, BIO2, BMT3, BMT4, BMT5, BRG1, C1_00020C_A, C1_00030C_A, C1_00100C_A, C1_00310W_A, C1_00410C_A, TRI1, HOT1, C1_01400C_A, C1_01510W_A, C1_01630W_A, C1_01750W_A, C1_01930W_A, C1_02210W_A,
C1_02270C_A, C1_03050W_A, C1_03150C_A, C1_03460C_A, IFD1, C1_04460C_A, C1_04470C_A, NEO1, C1_04790W_A, C1_05330C_A, C1_05420W_A, C1_05900W_A, C1_05950C_A, C1_06300W_A, C1_06400C_A, C1_06670W_A, C1_06700W_A, C1_06920C_A, C1_07010W_A, C1_07940W_A, C1_07990C_A, C1_08040W_A, OSH2, C1_08240C_A, C1_08770W_A,
C1_08780W_A, C1_08930C_A, C1_08970W_A, C1_09000W_A, C1_09430W_A, C1_09540W_A, C1_09560C_A, C1_10110W_A, C1_10280C_A, C1_10350C_A, C1_10360C_A, C1_10440W_A, C1_10500W_A, C1_10580C_A, TCB1, C1_10960W_A, C1_11140W_A, C1_11200W_A, C1_11270W_A, C1_11280W_A, C1_11570W_A, C1_11610C_A, C1_11730W_A, C1_11770C_A, C1_11780W_A,
C1_11930W_A, C1_12900W_A, C1_12980W_A, C1_12990W_A, C1_13000W_A, C1_13100W_A, C1_13180W_A, C1_13500C_A, C1_13690C_A, C1_14060W_A, AEP3, C1_14480W_A, C1_14520W_A, C1_14550C_A, C2_00060C_A, C2_00190C_A, C2_00320W_A, C2_00790C_A, C2_00940W_A, ENT2, C2_01540W_A, C2_01680C_A, C2_02050C_A, C2_02410W_A, C2_02490C_A,
C2_02570W_A, C2_02870W_A, C2_03020C_A, C2_03150C_A, C2_03170W_A, MNN42, C2_04090W_A, C2_04450W_A, C2_04480W_A, C2_04670W_A, C2_04830W_A, C2_05040C_A, C2_05170W_A, C2_05330C_A, C2_05570C_A, C2_05580W_A, C2_05600W_A, C2_05640W_A, C2_05810W_A, C2_05910W_A, C2_06090W_A, C2_06320W_A, C2_06560W_A, C2_06570C_A, C2_06630C_A,
C2_06890C_A, C2_07010W_A, HSH49, C2_07240C_A, C2_07290W_A, C2_07370W_A, C2_07440C_A, C2_07630C_A, C2_07760W_A, C2_07910C_A, C2_08450W_A, C2_08990C_A, C2_09030W_A, C2_09040W_A, C2_09310C_A, C2_09420W_A, C2_09590C_A, C2_09780C_A, C2_09820W_A, C2_10010C_A, C2_10470C_A, MIG2, C2_10650W_A, C2_10720C_A, C2_10870W_A,
C3_00010C_A, C3_00210C_A, C3_00300W_A, C3_00310C_A, C3_00360W_A, EIS1, C3_00940W_A, C3_01510W_A, C3_01800C_A, PSP2, C3_02710W_A, C3_03020W_A, C3_03130C_A, C3_03210W_A, DNF1, C3_03410C_A, C3_03440C_A, C3_03460C_A, C3_03680W_A, C3_03980C_A, C3_04130W_A, C3_04150W_A, C3_04260W_A, C3_04330C_A, C3_04510W_A,
C3_04800C_A, C3_04840C_A, C3_05110W_A, C3_05280C_A, C3_05290C_A, C3_05320W_A, C3_05380W_A, RTK1, C3_05760W_A, C3_05990C_A, C3_06110C_A, C3_06420C_A, C3_06520C_A, C3_06710W_A, C3_06750W_A, C3_06950W_A, C3_07100C_A, C3_07370W_A, C3_07380W_A, C3_07430W_A, C3_07650C_A, C3_07820W_A, C3_07840C_A, C3_07910W_A, C3_07920W_A,
C3_07930C_A, C4_00170W_A, C4_00230W_A, C4_00420C_A, C4_00590C_A, C4_00860C_A, C4_01580C_A, C4_01590C_A, C4_01610C_A, C4_01620C_A, C4_02160C_A, C4_02190C_A, C4_02200C_A, C4_02210W_A, C4_02260C_A, C4_02620C_A, C4_02720C_A, C4_02740W_A, C4_03000C_A, C4_03050C_A, C4_03130W_A, C4_03300C_A, CPD2, C4_03370C_A, C4_03400W_A,
C4_03530W_A, C4_03700W_A, C4_03950C_A, C4_04190C_A, C4_04240C_A, C4_04390W_A, C4_04440W_A, SAK1, C4_04490C_A, C4_04560C_A, C4_04670C_A, C4_04800W_A, C4_04860W_A, PIS1, C4_05590W_A, SEG1, C4_05730W_A, C4_05850C_A, C4_06170C_A, C4_06180C_A, C4_06470W_A, C4_06690C_A, C4_06710W_A, C4_06860C_A, MNN46,
C4_07160W_A, C4_07170C_A, C5_00040C_A, C5_00090C_A, C5_00100C_A, C5_00380W_A, C5_00750C_A, C5_01000C_A, C5_01030W_A, C5_01040W_A, C5_01070C_A, C5_01110W_A, C5_01150C_A, C5_01160C_A, C5_01220W_A, C5_01300C_A, C5_01560C_A, C5_01960C_A, C5_02110W_A, C5_02320C_A, OPY1, SRG1, C5_03150W_A, C5_03170C_A, C5_03260C_A,
C5_03440W_A, C5_03450W_A, C5_03470C_A, C5_03490C_A, C5_03570W_A, C5_03740W_A, C5_03950W_A, C5_04120C_A, C5_04340W_A, C5_04470C_A, C5_04690C_A, C5_04840C_A, C5_05070W_A, C5_05200C_A, C5_05440C_A, C5_05510C_A, C6_00080C_A, C6_00210W_A, C6_00290W_A, C6_00660C_A, C6_00800C_A, GPX31, C6_00940C_A, C6_01420C_A, C6_01550C_A,
C6_02090C_A, C6_02210W_A, C6_02280W_A, C6_02480W_A, C6_02650C_A, C6_02930W_A, C6_02940C_A, C6_03620C_A, C6_04140C_A, C6_04400W_A, C6_04410C_A, C6_04420W_A, C6_04550C_A, C7_00010C_A, C7_00040C_A, C7_00060C_A, C7_00150W_A, C7_00220W_A, C7_00330C_A, C7_00430W_A, C7_00630C_A, C7_00830C_A, C7_01680C_A, C7_01940C_A, C7_01950W_A,
C7_02140W_A, C7_02420C_A, DOA10, C7_03040W_A, C7_03050W_A, C7_03410C_A, C7_03480W_A, C7_03860W_A, C7_04090C_A, C7_04160W_A, C7_04240C_A, CAN1, CAS5, CAT1, CCC2, CCS1, CDC20, CDC5, CDC50, CDR3, CFL1, CFL2, CHK1, CHS1, CHS3,
CHS5, CHS8, CHT3, CIP1, CIS2, CLA4, CLB2, CLG1, CLN3, CMK1, CNH1, COQ6, CPY1, CRD2, CRH11, CRH12, CRZ1, CR_00010C_A, CR_00040C_A, CR_00090C_A, CR_00290W_A, CR_00380W_A, CR_00420W_A, CR_00670C_A, GPI15,
FRK1, CR_02470W_A, CR_02880W_A, CR_03190C_A, CR_03310C_A, CR_03320C_A, CR_03580C_A, CR_03710C_A, SEC63, CR_04120C_A, CR_04230W_A, CR_04680C_A, CR_04730W_A, CR_05350W_A, CR_05370W_A, CR_05470C_A, CR_05750W_A, CR_05860W_A, CR_06010W_A, CR_06040W_A, CR_06140W_A, CR_06790C_A, CR_07700W_A, CR_08080W_A, CR_08200C_A,
CR_08280W_A, CR_08350W_A, CR_08440W_A, CR_08470W_A, CR_08580C_A, CR_08900C_A, CR_08920W_A, CR_09140C_A, CR_09440C_A, CR_10460W_A, CR_10770W_A, CR_10800C_A, CR_10810C_A, CSA1, CSC25, CSH3, CSP37, CST20, CTA26, CTA3, CTA8, CTR1, CUP5, CUP9, CYP5,
DAG7, DAL4, DAP1, DBP2, DCW1, DDI1, DEF1, DES1, DFG5, DLD1, DLD2, DOG1, DOT5, DUR1,2, DUR4, EBP7, ECI1, ECM18, ECM33, ECM331, ECM4, EFG1, EMC9, ERG10, ERG2,
ERG24, ERG25, ERG3, ERG4, ERG5, ERV25, EST1, EXG2, FAA21, FAD2, FAD3, FAS1, FAS2, FBP1, FCA1, FET31, FET34, FGR17, FGR22, FGR29, FHL1, FKH2, FLC2, FLO8, FLU1,
FMA1, FOX2, FOX3, FRE10, FRE30, FRE7, FRE9, FRP1, FTH1, FTR1, FUR4, FUS1, GAC2, GCA1, GDA1, GDB1, GDS1, GFA1, GLN3, GLR1, GLT1, GLX3, GPD1, GPD2, GRF10,
GST2, GTT12, GZF3, HAL9, HAP43, HEM1, HEM15, HET1, HGT1, HGT10, HGT8, HNM1, HOF1, HRK1, HSP12, HSP70, HST3, HSX11, HXT5, IFE1, IFR2, INT1, IQG1, IRS4, ISC1,
ITS1, JEM1, KAR2, KAR4, KGD2, KIN2, KIN3, KRE1, KRE9, LAP3, LCB2, LHS1, LIP8, LRO1, LYS12, LYS21, MCM1, MCM3, MCR1, MSC7, MDG1, MDH1-1, MDH1-3, MEC3, MED15,
MET1, MET10, MET4, MIG1, MIH1, MIM1, MKC1, MLC1, MLH3, MLT1, MMD1, MNN10, MNN4, MP65, MRF1, MRR1, MRV5, MSB1, MSN4, MTR2, MTS1, MUP1, MUQ1, MVD, NAB3,
NAT5, NCE102, NCE103, NCE4, NCP1, NDT80, NOG2, NRP1, NUP, OCH1, OLE1, OP4, OPT1, OPT7, OPT8, OPY2, OSM2, PAD1, PDI1, PDR16, PDR17, PEL1, PGA1, PGA10, PGA13,
PGA14, PGA18, PGA25, PGA32, PGA33, PGA45, PGA52, PGA55, PGA59, PGA62, PGA63, PGA7, PHO4, PHO84, PHO88, PHR1, PHR2, PIL1, PIN4, PIR1, PLB1, PLB4.5, PLB5, PLC2, PMR1,
PMT4, PNG2, POL93, POP3, POS5, POT1, POT1-2, POX1, POX1-3, PPZ1, PRA1, PRC2, PRC3, PRE6, PRN2, PRP5, PST1, PST3, PTC7, PTP3, PTR22, QDR2, QDR3, RAD32, RBE1,
RBF1, RBR2, RBR3, RBT5, RBT7, RCK2, RCT1, RFG1, RFX1, RHD2, RHD3, RHR2, RIM101, RIM8, RLM1, RME1, RNR22, ROD1, RPL10A, RPL11, RPL18, RPL23A, RPL42, RPL82, RPT2,
RRN3, RTA2, RTA3, RVS161, SAC7, SAL6, SAM2, SAM35, SAP10, SAP9, SCH9, SCR1, SCS7, SCT2, SEC12, SEC61, SEC62, SEC72, SEF1, SEN2, SEO1, SET3, SFI1, SFL1, SFU1,
SIM1, SIN3, SIT1, SIZ1, SKN2, SKO1, SLA1, SLD1, SLR1, SMP3, SNG3, SNR52, SOD2, SOD3, SOK1, SOU1, SPC2, SPO7, SRP101, SRR1, SSN6, SSR1, STE24, STE3, SUL2,
SUN41, SUR7, TAC1, TBF1, TCC1, TEF4, TES1, TFS1, TIP1, TNA1, TOK1, TOS1, TPO3, TRP99, UBC15, UGA2, UPC2, VAN1, VCX1, VID27, VMA4, VPS70, VRP1, WAL1, WBP1,
WH11, WHI3, WOR4, WSC2, WSC4, XKS1, XOG1, XUT1, YCP4, YDC1, YEA4, YIM1, YMX6, YOX1, ZCF10, ZCF15, ZCF21, ZCF25, ZDS1, tD(GUC)4, tD(GUC)5, tE(UUC)1, tE(UUC)3, tE(UUC)4, tF(GAA)1,
tG(CCC)1, tH(GUG)3, tI(UAU)1, tK(UUU)2, tL(CAA)6, tN(GUU)3, tN(GUU)4, tQ(CUG)1, tQ(UUG)1, tS(AGA)1, tV(UAC)1, tY(GUA)3

RNA-seq analysis - TF Over-expression vs WT (indirect evidence; PMID 38905306). Strain CEC4665. Condition: Grown in Spider medium (1% peptone, 1% yeast extract, 1% mannitol, 0.5% NaCl, and 0.2% K2HPO4) in 12-well polystyrene plates at 37°C for 18 h with shaking at 110 rpm, under biofilm formation conditions. Transcription factor overexpression under 25 μg/ml doxycycline. Genes negatively regulated (820):
AAH1, AAT1, AAT22, ABP2, ABZ1, ACP1, ADH5, AFG1, AGC1, ALA1, ALI1, AOX2, APA2, APL2, APL4, APL5, APM4, ARC18, ARC19, ARC35, ARD, ARG83, ARL3, ARO10, ARO4,
ARP4, ARP8, ARP9, ASF1, ATG9, AXL1, BBC1, BEM1, BLP1, BMS1, BUB3, BUD2, BUD7, BUL1, BUL4, C1_00460W_A, C1_00810W_A, C1_00820W_A, C1_00860W_A, GEM1, C1_01580W_A, C1_01680C_A, C1_01710W_A, C1_02290C_A, C1_02320C_A,
C1_02330C_A, C1_02410C_A, C1_02430C_A, C1_02450C_A, C1_02490C_A, C1_02500W_A, C1_03170C_A, C1_03270W_A, C1_03280W_A, C1_03360W_A, C1_03410W_A, C1_03720C_A, C1_03790C_A, NUE2, C1_04030W_A, C1_04160C_A, C1_04220C_A, C1_04280C_A, C1_04370C_A, C1_04490W_A, C1_04560W_A, C1_04600C_A, C1_04820C_A, C1_04970W_A, C1_05100W_A,
C1_05160C_A, C1_05210C_A, C1_05270C_A, C1_05390C_A, C1_05930C_A, C1_05980W_A, C1_05990C_A, C1_06030C_A, C1_06070W_A, C1_06120C_A, C1_06390W_A, C1_06410W_A, C1_06440C_A, C1_06560W_A, C1_06630W_A, C1_06640C_A, C1_06840C_A, C1_06970C_A, C1_07160C_A, C1_07220W_A, C1_07400C_A, C1_07490C_A, C1_07590C_A, C1_07840W_A, C1_08350C_A,
C1_08610C_A, C1_08630W_A, C1_08690W_A, PPR13, C1_08920W_A, C1_09040C_A, C1_09070W_A, C1_09110W_A, MNN47, C1_09210C_A, C1_09320C_A, C1_09330W_A, CUB1, C1_09930W_A, C1_10310W_A, C1_10330C_A, C1_10510W_A, C1_10620W_A, C1_10920W_A, C1_11320C_A, C1_11600W_A, C1_11790W_A, C1_11800C_A, C1_11880W_A, C1_11910W_A,
C1_11960C_A, C1_12110C_A, POM1, C1_12240C_A, C1_12280C_A, C1_12370W_A, C1_12480W_A, C1_12540W_A, MMS2, C1_12660W_A, C1_12710C_A, C1_12760W_A, C1_12830C_A, C1_12880C_A, C1_12910W_A, C1_13060C_A, C1_13190W_A, C1_13270W_A, C1_13370W_A, C1_13430C_A, C1_13560W_A, C1_14080W_A, C1_14090W_A, C1_14190C_A, C2_00490W_A,
C2_00750W_A, C2_00760C_A, C2_01160W_A, C2_01220W_A, C2_01230W_A, C2_01240C_A, C2_01250W_A, C2_01260W_A, C2_01720C_A, C2_01740C_A, C2_01860C_A, C2_01910W_A, C2_02270C_A, C2_02280W_A, C2_02390W_A, C2_02540W_A, C2_03450W_A, C2_03560C_A, C2_03890W_A, C2_03950W_A, C2_04080W_A, C2_04120C_A, RIM111, C2_04320W_A, TIF33,
C2_04400W_A, C2_04500W_A, C2_04570W_A, C2_04730W_A, C2_04770W_A, C2_04790C_A, C2_04820W_A, C2_05130W_A, C2_05160C_A, C2_05220C_A, C2_05300C_A, C2_05560W_A, C2_05590C_A, C2_05820W_A, C2_05960C_A, C2_06280C_A, C2_06530W_A, C2_06710W_A, C2_06770W_A, C2_06790W_A, C2_06850W_A, C2_07030C_A, C2_07270W_A, C2_07640W_A, C2_07680W_A,
C2_08390W_A, C2_08420W_A, C2_08460C_A, C2_08540C_A, C2_08630C_A, C2_08740W_A, C2_08840W_A, C2_09050C_A, C2_09070C_A, C2_09180W_A, C2_09240C_A, C2_09560C_A, C2_09710C_A, COE1, C2_09910C_A, C2_09930W_A, C2_09960W_A, C2_09970C_A, C2_09980W_A, C2_10060C_A, C2_10070W_A, PPR7, C2_10120W_A, C2_10170C_A, C2_10600W_A,
C3_00030C_A, C3_00340W_A, C3_00830C_A, C3_00840C_A, C3_00950C_A, C3_01070C_A, C3_01090W_A, C3_01150C_A, C3_01780C_A, C3_01820W_A, C3_01850W_A, PMP3, C3_01950C_A, C3_02210C_A, C3_02260C_A, C3_02270W_A, C3_02290W_A, C3_02350W_A, STH1, C3_02620C_A, C3_02720W_A, C3_02790W_A, C3_02920W_A, C3_03190C_A, C3_03380W_A,
C3_04100W_A, C3_04370C_A, C3_04620C_A, C3_04630W_A, C3_04920C_A, C3_04970C_A, C3_05160C_A, C3_05400C_A, C3_05440C_A, C3_05510W_A, C3_05820W_A, C3_06050C_A, C3_06240C_A, C3_06540C_A, C3_06550C_A, C3_06600C_A, C3_06760W_A, C3_06810W_A, IML3, C3_06970W_A, C3_07120W_A, C3_07550C_A, C4_00500W_A, C4_00660W_A, C4_00810C_A,
C4_00950C_A, C4_01140C_A, C4_01430C_A, C4_01560C_A, C4_01860C_A, C4_01970W_A, C4_02040W_A, C4_02400C_A, C4_02430W_A, C4_02450W_A, C4_02520C_A, C4_02570C_A, C4_03080W_A, C4_03410W_A, C4_03690C_A, C4_03730C_A, C4_03780C_A, C4_03810W_A, C4_03830W_A, C4_03880W_A, C4_03930C_A, C4_03960W_A, C4_04010W_A, C4_04110W_A, C4_04120C_A,
C4_04130W_A, C4_04160W_A, C4_04820C_A, HUB1, C4_05160C_A, C4_05230C_A, C4_05310W_A, C4_05330C_A, C4_05340W_A, C4_05390W_A, C4_05820W_A, C4_05890W_A, NUM11, SYF1, CCJ1, C4_06650W_A, C4_07060W_A, C4_07140W_A, C4_07260W_A, C5_00320W_A, C5_00350C_A, C5_00390C_A, C5_00580W_A, C5_00620W_A, C5_00820W_A,
PPR4, C5_01490C_A, C5_01610W_A, C5_02450W_A, C5_02520W_A, C5_02560C_A, C5_02590C_A, C5_02680W_A, C5_02690W_A, C5_02740W_A, C5_02980C_A, C5_02990W_A, SNU66, C5_03110C_A, C5_03290C_A, C5_03410C_A, C5_03850W_A, C5_04150C_A, C5_04550W_A, C5_04610W_A, C5_04910W_A, C5_04940W_A, C5_04990W_A, C5_05140W_A, C6_00550W_A,
C6_00900C_A, C6_00920W_A, C6_00980C_A, C6_01050W_A, C6_01220C_A, C6_01360W_A, C6_01370W_A, C6_01380C_A, PMP1, C6_01780C_A, C6_01940W_A, C6_01980C_A, CMI1, C6_02330W_A, C6_02370C_A, C6_02420W_A, C6_02460C_A, C6_02470W_A, C6_02490C_A, C6_02680W_A, C6_02790C_A, C6_03300C_A, C6_03310W_A, C6_03370W_A, C6_03420W_A,
C6_03730C_A, C6_04180W_A, C6_04300W_A, C6_04510C_A, C7_00310C_A, C7_00350C_A, C7_00770W_A, C7_00910C_A, C7_00920C_A, C7_01020C_A, C7_01030C_A, MDM12, C7_01350C_A, FMP28, C7_01400C_A, C7_01440W_A, C7_01510W_A, COE2, C7_01600W_A, C7_01610W_A, C7_02120C_A, C7_02260W_A, C7_02280W_A, C7_02660C_A, C7_03230C_A,
C7_03240W_A, C7_03280C_A, C7_03380W_A, C7_03580C_A, C7_03640C_A, C7_03680W_A, C7_03830C_A, C7_03850W_A, C7_03880C_A, CAK1, CAM1-1, CAP4, CAS1, CBP1, CCC1, CCE1, CDC43, CDC53, CDC6, CDC68, CDC7, CDR1, CDR4, CHA1, CHT4,
CIC1, CM_00220W, CM_00230W, CM_00240W, CM_00250W, CM_00340W, COB, COX1, COX15, COX17, COX19, COX2, COX7, CRG1, CRM1, CRP1, CRZ2, CR_00310C_A, CR_00490W_A, CR_00600C_A, CR_01070W_A, CR_01080W_A, CR_01170W_A, CR_01560W_A, CR_01670W_A,
CR_01810C_A, CR_02500W_A, CR_02610C_A, CR_02630C_A, CR_02690W_A, CR_02930W_A, MRP21, CR_03110W_A, CR_03120W_A, CR_03230W_A, CR_03240C_A, CR_03350C_A, CR_03400W_A, CR_03600C_A, CR_03730C_A, CR_03870W_A, CR_04500C_A, CR_04650W_A, CR_04750W_A, CR_04860C_A, CR_04870C_A, VPS75, CR_06450W_A, CR_06520C_A, CR_06840W_A,
CR_06920W_A, CR_06970C_A, CR_07190W_A, CR_07320C_A, CR_07570W_A, CR_07780W_A, CR_08400C_A, CR_08500W_A, CR_08550W_A, CR_09010C_A, CR_09070C_A, CR_09100C_A, CR_09500C_A, CR_09510C_A, CR_09580C_A, CR_09590W_A, CR_09620C_A, CR_09660W_A, CR_09670C_A, CR_09740W_A, CR_09930W_A, CR_10120C_A, CR_10170C_A, CR_10190C_A, CR_10380C_A,
CSI2, CSO99, CTA4, CTF5, CTF8, CYB2, CYC1, CYC3, CYT2, DAK2, DOS2, DPP3, DRE2, DSE1, DSL1, DUG3, DYN1, EBP1, ECM1, ECM38, EHT1, END3, ENP1, ERB1, ERG20,
ERG28, ERG9, ERV1, ESC4, ESP1, EXO1, EXO70, EXO84, FAV1, FDH1, FEN1, FMO1, FRP6, FZO1, GAD1, GAL1, GAL10, GAL7, GCR3, GCV1, GCV3, GDH2, GEF2, GIG1, GIN1,
GIT1, GLC3, GOR1, GPX2, GRE3, GSG1, GUP1, GYP7, GYP8, HEM13, HEM4, HGT16, HGT17, HHF22, HIS4, HIS7, HPA2, HRR25, HSM3, HSP104, HSP21, HSP60, HSP90, HST1, HWP2,
HXK2, HYM1, IDP2, IFE2, IFF8, IHD1, IMG2, INN1, IRO1, ISA2, KAP120, KIP1, KRR1, LDG3, LEU1, LHP1, LSP1, LYP1, LYS1, LYS2, LYS22, LYS5, MAC1, MAE1, MAM33,
MCU1, MDJ1, MDM34, MDN1, MED11, MED22, MED8, MEF2, MET13, MET18, MGE1, MIA40, MIF2, MLH1, MNN1, MNN24, MNT3, MON2, C5_01700W_A, MRP17, MRP7, MRPL19, MRPL3, MRPL33, MRPL37,
MRPL6, MRPL8, MRPS9, MRT4, MSI3, MSM1, MSN5, MSO1, MSS116, MSU1, MSW1, MTR10, NAD1, NAD2, NAD3, NAD5, NAD6, NAM2, NAP1, NAT4, NDE1, NGT1, NIP1, NIP100, NMD5,
NOC2, NOP14, NOP4, OFD1, OPT6, OYE23, PAM16, PAM18, PCD1, PCK1, PCL5, PDC12, PES1, PEX1, PEX12, PGA31, PGM2, PHA2, PHHB, PHO87, PIM1, PMM1, POL1, POL30, POL32,
PPT1, PRN3, PRO2, PRS, PSF1, PSP1, PTC8, PUS7, PWP1, PWP2, PXA1, RAD51, RAD54, RAD9, RAM1, RAM2, RAP1, RAS1, RCY1, RDN18, RDN25, RFC2, RGD1, RGD3, RIB3,
RIC1, RIM11, RIM2, RIM9, RMS1, ROB1, RPA135, RPA190, RPB4, RPD3, RPF2, RPG1A, RPL35, RPL7, RPO41, RRNL, RRNS, RRP8, RSM22, RSN1, RVS162, SAC1, SAM37, SAM4, SAM50,
SCO1, SCP1, SDC1, SDS24, SEC18, SEC5, SEN15, SFT1, SGA1, SGO1, SIW14, SLA2, SMC2, SNQ2, SNU114, SNZ1, SOD5, SPB1, SPC19, SRB8, SRP40, SRT1, SSC1, SSF1, SSY1,
STE23, STF2, STI1, SUC1, SUI1, SUT1, SYS3, TAR1, TEA1, TEC1, TEN1, TEP1, TES15, TFB3, TFC4, TIF5, TIM10, TIM13, TIM21, TIM22, TIM9, TOM1, TOM22, TOM7, TOM70,
TOP2, TOS4, TPD3, TPK1, TPS2, TRM12, TRP3, TRX1, TRY3, TYE7, UAP1, UBP13, UCF1, UGA33, URA2, URA3, URA7, URE2, UTP13, UTP20, UTP4, VAS1, VMA13, VMA5, VPS11,
VPS13, VPS28, VTC3, VTC4, YAH1, YAK1, YCG1, YCK2, YFH1, YHB1, YHB5, YHM1, YKE2, YML6, ZCF29, ZCF8, ZPR1, ZWF1, tA(UGC)3mt, tN(GUU)5mt

RNA-seq analysis - WT vs TF Deletion (indirect evidence; PMID 38905306). Strain SN152. Condition: Grown in Spider medium (1% peptone, 1% yeast extract, 1% mannitol, 0.5% NaCl, and 0.2% K2HPO4) in 12-well polystyrene plates at 37°C for 18 h under biofilm formation conditions. Transcription factor gene deletion. Genes positively regulated (110):
AAT1, ACB1, AHP1, ALS1, ARD, ARO3, ATF1, BLP1, BUL1, C1_04360C_A, C1_04470C_A, C1_05160C_A, C1_07160C_A, C1_09210C_A, C1_09240C_A, C1_11320C_A, C1_12980W_A, C1_13260W_A, C2_00600C_A, C2_00810C_A, C2_03110W_A, C2_06570C_A, C2_08100W_A, NUS1, C3_05680W_A,
C3_06670C_A, C4_02880C_A, C4_03720C_A, C4_04720W_A, HUB1, C4_05440C_A, C4_06710W_A, C5_03740W_A, SPT4, GPX31, C6_03320W_A, C7_01160C_A, CAR1, CDC21, COX13, CR_01440C_A, CR_02060W_A, CR_03020C_A, CR_04600W_A, CR_06790C_A, CR_08610W_A, SLP3, CTR2, DDR48, DOG1,
DQD1, ECM15, ERG10, ERG11, ERG13, ERG2, ERG24, ERG25, ERG26, ERG27, ERG3, ERG4, ERG5, ERG6, EXG2, FAD1, GCV1, GPM1, GPX2, GST2, HGT20, HHF22, HIS1, HIS5, HOM6,
HPD1, IRO1, LEU2, LYS22, LYS9, MAC1, MET28, NHP6A, NIP7, OFR1, OPT1, PGA10, PGA26, PRN2, PTC6, PYC2, RBT5, SEO1, SER2, SLD1, SNL1, SNO1, SNQ2, SNZ1, SOD3,
SOD5, SSU1, STF2, STP4, TIM13, TPK1, URA3, YHB4, YPS7, ZCF15

RNA-seq analysis - WT vs TF Deletion (indirect evidence; PMID 38905306). Strain SN152. Condition: Grown in Spider medium (1% peptone, 1% yeast extract, 1% mannitol, 0.5% NaCl, and 0.2% K2HPO4) in 12-well polystyrene plates at 37°C for 18 h under biofilm formation conditions. Transcription factor gene deletion. Genes negatively regulated (80):
ACE2, BDF1, C1_00030C_A, C1_00830W_A, C1_02370C_A, C1_03960C_A, C1_10250C_A, C2_02050C_A, C2_10850C_A, C2_10870W_A, C3_00010C_A, C3_00030C_A, C3_00050C_A, C3_02630C_A, C3_03440C_A, C3_03470W_A, C3_03980C_A, C3_05290C_A, EVP1, C4_00100C_A, C4_04230W_A, C4_05730W_A, C4_05900C_A, C4_07260W_A, C5_01220W_A,
C5_04030W_A, C5_05510C_A, C6_02980C_A, C6_03420W_A, C6_04140C_A, C7_03410C_A, C7_03730C_A, C7_04310C_A, C7_04340C_A, CAT1, CDC20, CDC5, CFL2, CHS1, CLN3, COX1, COX2, CR_00010C_A, CR_06140W_A, CR_10810C_A, CR_10830C_A, CTA2, CYK3, DUR32, EFG1,
FGR24, FGR3, GAC2, GLC3, HAP43, IFH1, IQG1, ITR1, MAL2, MLH3, MNN45, OPT2, RAD32, RBT4, REV3, RFG1, RRNL, RRNS, SIM1, SSK2, TLO11, TLO16, TLO4, TNA1, TSC11,
VID27, WOR2, WSC4, YWP1, ZCF39
